Organism: Gallus gallus
Assembly: Heteropentamer

Components:
- CHRNB2 processed chain (Neuronal acetylcholine receptor subunit beta-2, UniProt P09484-PRO_0000000382)
- CHRNA7 processed chain (Neuronal acetylcholine receptor subunit alpha-7, UniProt P22770-PRO_0000000370)

Ligands: acetylcholine (CHEBI:15355); nicotine (CHEBI:18723)
Evidence: biological system reconstruction evidence based on orthology evidence used in manual assertion (ECO:0005544)
References: PMID 10353988, PMID 19481063, PMID 19126755, PMID 25460185

Complex: Neuronal nicotinic acetylcholine receptor complex, alpha7-beta2
Complex Portal accession: CPX-239
Also called: neuronal nicotinic cholinergic receptor complex, alpha7-beta2; ionotropic acetylcholine receptor complex; neuronal nicotinic acetylcholine-gated receptor complex; neuronal nicotinic acetylcholine-gated cation channel complex; neuronal nicotinic acetylcholine-gated receptor-channel complex; neuronal nicotinic acetylcholine-gated ion channel complex; neuronal acetylcholine receptor; alpha7-beta2

A ligand-gated ion channel receptor complex that is sensitive to endogenous achetylcholine and exogenous agonists such as nicotine and alpha-bungarotoxin. Ligand binding causes a conformational change of the receptor resulting in the formation of a pore that is permeable to Na+ and/or Ca2+ (inward) and K+ (outward) thereby depolarising the neuron. Mediates fast, short-lived synaptic transmission of neurotransmitters but has lower activity than the alpha7 homopentamer. Found in the forebrain, hippocampus and cerebellum. Upregulated by pro-inflammatory cytokines, like TNF-alpha. Activity highly sensitive to beta-amyloid(1-42) peptides.

Properties: Pentamer with probable stoichiometry of 2:3. The alpha subunit always supplies the ‘plus’-side of the ligand binding interface and determines ligand affinity whilst any subunit can supply the ‘minus’-binding side which determines ligand selectivity. Has five ligand binding sides, one in each protomer interface. Each subunit has four transmembrane domains and the transmembrane domains 2 line the channel influencing channel conductance and ion selectivity. Signal sequences guide cotranslational assembly in the ER membrane. Palmitoylation of cysteine residues during assembly influence cell-specific expression on the plasma membrane. N-linked, NH2-terminal glycosylation is required for insertion into the plasma membrane. Phosphorylation of the cytoplasmic loop regulates assembly, expression and function. MW ~290 kD for pentamer.

Gene Ontology: acetylcholine binding (GO:0042166); nicotinic acetylcholine-gated receptor-channel complex (GO:0005892); membrane depolarization (GO:0051899); acetylcholine-gated cation channel activity (GO:0022848)